Curated chemical-gene interactions, Comparative Toxicogenomics Database
Organism: Homo sapiens

The compound results in increased expression of protein:
- ACSL4, ALOX5, ATG5, ATG7, NCOA4 (PMID 38896176)

The compound results in decreased expression of protein:
- AIFM2, FTH1, GPX4, PRDX6, SLC7A11 (PMID 38896176)

The compound results in decreased activity of protein:
- SIGMAR1 (PMID 30661753)

Interactions in context:
- the compound promotes the reaction [ochratoxin A results in increased expression of ACSL4 protein] (PMID 38896176)
- the compound promotes the reaction [ochratoxin A results in decreased expression of AIFM2 protein] (PMID 38896176)
- the compound promotes the reaction [ochratoxin A results in increased expression of ALOX5 protein] (PMID 38896176)
- the compound promotes the reaction [ochratoxin A results in increased expression of ATG5 protein] (PMID 38896176)
- the compound promotes the reaction [ochratoxin A results in increased expression of ATG7 protein] (PMID 38896176)
- the compound promotes the reaction [ochratoxin A results in decreased expression of FTH1 protein] (PMID 38896176)
- the compound promotes the reaction [ochratoxin A results in decreased expression of GPX4 protein] (PMID 38896176)
- the compound inhibits the reaction [Linuron promotes the reaction [[IL1B protein co-treated with TNF protein] results in increased expression of NOS2 mRNA]] (PMID 30661753)
- the compound promotes the reaction [ochratoxin A results in increased expression of NCOA4 protein] (PMID 38896176)
- the compound promotes the reaction [ochratoxin A results in decreased expression of PRDX6 protein] (PMID 38896176)
- the compound promotes the reaction [ochratoxin A results in decreased expression of SLC7A11 protein] (PMID 38896176)

Effects on cell and tissue processes:
- the compound promotes the reaction [ochratoxin A results in decreased cellular metabolic process], in Kidney Tubules, Proximal, Cell Line, Tumor (PMID 38896176)
- the compound results in decreased cellular metabolic process, in Kidney Tubules, Proximal, Cell Line, Tumor (PMID 38896176)
- the compound promotes the reaction [[ochratoxin A affects glutathione metabolic process] which results in decreased abundance of Glutathione], in Kidney Tubules, Proximal, Cell Line, Tumor (PMID 38896176)
- the compound promotes the reaction [[ochratoxin A results in increased lipid oxidation] which results in increased abundance of Malondialdehyde], in Kidney Tubules, Proximal, Cell Line, Tumor (PMID 38896176)

Compound: 1-(2-(3,4-dichlorophenyl)ethyl)-4-methylpiperazine (MeSH C093337)
